A mathematical model


Rules and equations
- d(cortisol)/dt = k1 * ACTH + k2 - k3 * cortisol
- d(ACTH)/dt = k4 * CRH + k5 - (k6 * ACTH + (k4 * CRH + k5) * Imax * cortisol / (Kd + cortisol))
- d(CRH)/dt = pulse + k7 - k8 * CRH

Parameters
cortisol = 0 mcg ml; k1 = 500000 first order rate constant; k2 = 0.01 flux; k3 = 0.01 first order rate constant; ACTH = 0 mcg ml; k4 = 10 first order rate constant; k5 = 0.004 flux; k6 = 0.035 first order rate constant; Kd = 0.004 mcg ml; Imax = 0.99; CRH = 50 mcg ml; k7 = 1e-06 flux
k8 = 0.01 first order rate constant; pulse = 50 flux

This is GonzalezHeydrich1994_HPAaxisRegulation_CortisolProduction (BioModels MODEL0911270004).

Publication: PMID 7949852

This a model from the article:
A computer simulation of the hypothalamic-pituitary-adrenal axis.
Gonzalez-Heydrich J, Steingard RJ, Kohane I. Proc Annu Symp Comput Appl Med Care 1994;:1010 7949852 ,
Abstract:
This paper describes the construction of a computer model that simulates the hypothalamic-pituitary-adrenal axis (HPA axis) regulation of cortisol production. It is presented to illustrate the process of physiological modeling using standard "off the shelf" technologies. The model simulates components of the HPA axis involved in the continuous secretion and elimination of cortisol, adrenocorticotropin (ACTH), and corticotropin releasing hormone (CRH). The physiological relations of these component pieces were modeled based on the current knowledge of their functioning. Rate constants, half lives, and receptor affinities were assigned values derived from the experimental literature. At its current level of development the model is able to accurately simulate the timing, magnitude and decay of the ACTH and cortisol concentration peaks resulting from the ovine-CRH stimulation test in normal and hypercortisolemic patients. The model will be used to predict the effects of lesions in different components of the HPA axis on the time course of cortisol and ACTH levels. We plan to use the model to explore the experimental conditions required to distinguish mechanisms underlying various disorders of the HPA axis, particularly depression. Efforts are currently underway to validate the model for a large variety of normal and pathological perturbations of the HPA axis.
This model was taken from the CellML repository and automatically converted to SBML.
The original model was: Gonzalez-Heydrich J, Steingard RJ, Kohane I. (1994) - version02